IL23A: innate immunity interactions
Curated in InnateDB. Organism: Homo sapiens.

Complex of 3 interactors (physical association). solid phase assay, PMID 12023369
Disulfide bond between IL23A and IL12B (disulfide bond). anti tag coimmunoprecipitation, embryonic kidney cell line, PMID 11114383; anti bait coimmunoprecipitation, embryonic kidney cell line, PMID 11114383
IL23A interacts with DDIT3 (transcriptional regulation; IL23A dna). chromatin immunoprecipitation assay, dendritic cell, peripheral blood, PMID 20876114
IL23A interacts with IL12B (physical association). anti tag coimmunoprecipitation, kidney cell line, PMID 11114383; x-ray crystallography, PMID 18708069; x-ray crystallography, epithelial cell, ovary, PMID 18680750; affinity chromatography technology, PMID 11114383
IL23A interacts with REL (physical association; IL23A dna). chromatin immunoprecipitation assays, dendritic cell, bone marrow, PMID 19122653; chromatin immunoprecipitation assay, dendritic cell, peripheral blood, PMID 20876114
IL23A interacts with RELA (physical association; IL23A dna). chromatin immunoprecipitation assays, dendritic cell, bone marrow, PMID 19122653; chromatin immunoprecipitation assay, dendritic cell, peripheral blood, PMID 20876114
IRF5 interacts with IL23A (transcriptional regulation). chromatin immunoprecipitation assay, macrophage, peripheral blood, PMID 21240265